Text mining of the figure suggests these Homo sapiens genes: SNAI1, ITK, SLC22A3, PRKAA1, PRKAA2, PRKAB1, PRKAB2, PRKAG1, PRKAG2, PRKAG3, TGFB1, TGFB2, TGFB3, SMAD1, SMAD4, SMAD5, SMAD6, SMAD7, SMAD9, SMAD2, SMAD3, CDH1, FZR1

Caption: FAO and EMT. Some markers of EMT, such as Vimentin, Snail and E-cadherin are regulated by FAO. Vimentin and Snail are upregulated but E-cadherin is decreased, which display a start of cancer invasion. FAO is enhanced via the p-AMPK pathway owing to TGF-β1 expression activating TGF-β1/Smad signaling to boost EMT
Paper: Fatty acid oxidation: driver of lymph node metastasis. Mao Li, et al. Cancer Cell Int. 2021;21:339. PMC8254237, F2
Pathway figure: Fatty acid oxidation: driver of lymph node metastasis
